A lipid-related gene of Danio rerio (LIPID MAPS Proteome Database).

Function: Negative regulator of sphingolipid synthesis. {ECO:0000250}.
Similarity: Belongs to the ORM family. {ECO:0000305}.
Subcellular Location: Endoplasmic reticulum membrane {ECO:0000250}; Multi-pass membrane protein {ECO:0000250}.
GO process: ceramide metabolic process (ISS)
GO component: endoplasmic reticulum membrane (ISS); integral component of membrane (IEA)
Domains: ORMDL family

This is ormdl1, ORMDL sphingolipid biosynthesis regulator 1 (Danio rerio).